ModelSEED biochemistry: compounds

Ciclacillin (cpd09302): formula C15H23N3O4S, charge 0, mass 341.0; SMILES CC1(C)S[C@@H]2[C@H](NC(=O)C3([NH3+])CCCCC3)C(=O)N2[C@H]1C(=O)[O-]; InChIKey HGBLNBBNRORJKI-WCABBAIRSA-N; synonyms Cyclacillin; KEGG C12766
Sulbentine (cpd09303): formula C17H18N2S2, charge 0, mass 314.0; SMILES S=C1SCN(Cc2ccccc2)CN1Cc1ccccc1; InChIKey QFVAWNPSRQWSDU-UHFFFAOYSA-N; synonyms Dibenzthion; KEGG C12767
Timepidium bromide (cpd09304): formula C17H22BrNOS2, charge 0, mass 80.0; SMILES COC1CC(=C(c2cccs2)c2cccs2)C[N+](C)(C)C1.[Br-]; InChIKey QTSXMEPZSHLZFF-UHFFFAOYSA-M; synonyms Timepidium bromide anhydrous; KEGG C12768
Erythromycin ethylsuccinate (cpd09305): formula C43H76NO16, charge 1, mass 862.0; SMILES CCOC(=O)CCC(=O)O[C@H]1[C@H](O[C@@H]2[C@@H](C)[C@H](O[C@H]3C[C@@](C)(OC)[C@@H](O)[C@H](C)O3)[C@@H](C)C(=O)O[C@H](CC)[C@@](C)(O)[C@H](O)[C@@H](C)C(=O)[C@H](C)C[C@@]2(C)O)O[C@H](C)C[C@@H]1[NH+](C)C; InChIKey NSYZCCDSJNWWJL-YXOIYICCSA-O; KEGG C12796
Tulobuterol hydrochloride (cpd09306): formula C12H19Cl2NO, charge 0, mass 227.0; SMILES CC(C)(C)[NH2+]CC(O)c1ccccc1Cl.[Cl-]; InChIKey RSLNRVYIRDVHLY-UHFFFAOYSA-N; KEGG C12798
Allylestrenol (cpd09307): formula C21H32O, charge 0, mass 300.0; SMILES C=CC[C@]1(O)CC[C@H]2[C@@H]3CCC4=CCCC[C@@H]4[C@H]3CC[C@@]21C; InChIKey ATXHVCQZZJYMCF-XUDSTZEESA-N; KEGG C12811
Bromisovalum (cpd09309): formula C6H11BrN2O2, charge 0, mass 223.0; SMILES CC(C)C(Br)C(=O)NC(N)=O; InChIKey CMCCHHWTTBEZNM-UHFFFAOYSA-N; synonyms Bromovalerylurea; KEGG C12829
Pyricarbate (cpd09318): formula C11H15N3O4, charge 0, mass 253.0; SMILES CNC(=O)OCc1cccc(COC(=O)NC)n1; InChIKey YEKQSSHBERGOJK-UHFFFAOYSA-N; synonyms Pyridinol carbamate; KEGG C12842
Cefpirome sulfate (cpd09319): formula C21H23N7O9S3, charge 0, mass 613.0
Phenolsulfonic acid (cpd09320): formula C6H5O4S, charge -1, mass 173.0; SMILES O=S(=O)([O-])c1ccc(O)cc1; InChIKey FEPBITJSIHRMRT-UHFFFAOYSA-M; synonyms 4-Sulfophenol; 4-hydroxybenzenesulfonic acid; 4-phenolsulfonic acid; 4-sulfophenol; p-hydroxybenzenesulfonic acid; p-phenolsulfonic acid; p-sulfophenol; p-Hydroxybenzenesulfonic acid; KEGG C12849; MetaCyc CPD-16868; reaction: H2O + 4-acetyloxybenzenesulfonic acid => Acetate + H+ + Phenolsulfonic acid (rxn43056)
Thiamphenicol (cpd09321): formula C12H15Cl2NO5S, charge 0, mass 355.0; SMILES CS(=O)(=O)c1ccc([C@@H](O)[C@@H](CO)NC(=O)C(Cl)Cl)cc1; InChIKey OTVAEFIXJLOWRX-NXEZZACHSA-N; KEGG C12853
Estradiol valerate (cpd09322): formula C23H32O3, charge 0, mass 356.0; SMILES CCCCC(=O)O[C@H]1CC[C@H]2[C@@H]3CCc4cc(O)ccc4[C@H]3CC[C@]12C; InChIKey RSEPBGGWRJCQGY-RBRWEJTLSA-N; KEGG C12859
Nedaplatin (cpd09323): formula C2H8N2O3Pt, charge 0, mass 303.0; SMILES [NH3]->[Pt]1(<-[NH3])[O]CC(=O)[O]1; InChIKey NOSYGQGJJZNNMA-UHFFFAOYSA-O; KEGG C12862
Am 80 (cpd09324): formula C22H24NO3, charge -1, mass 350.0; SMILES CC1(C)CCC(C)(C)c2cc(NC(=O)c3ccc(C(=O)[O-])cc3)ccc21; InChIKey MUTNCGKQJGXKEM-UHFFFAOYSA-M; synonyms Tamibarotene; KEGG C12864
Benzyl nicotinate (cpd09325): formula C13H11NO2, charge 0, mass 213.0; SMILES O=C(OCc1ccccc1)c1cccnc1; InChIKey KVYGGMBOZFWZBQ-UHFFFAOYSA-N; synonyms Nicotinic acid benzyl ester; KEGG C12865
Lopinavir (cpd09326): formula C37H48N4O5, charge 0, mass 628.0; SMILES Cc1cccc(C)c1OCC(=O)N[C@@H](Cc1ccccc1)[C@@H](O)C[C@H](Cc1ccccc1)NC(=O)[C@H](C(C)C)N1CCCNC1=O; InChIKey KJHKTHWMRKYKJE-SUGCFTRWSA-N; KEGG C12871
Dialicor (cpd09327): formula C21H28ClNO2, charge 0, mass 325.0; SMILES CC[NH+](CC)CCOc1ccccc1C(=O)CCc1ccccc1.[Cl-]; InChIKey BYWIEEUABBZFEE-UHFFFAOYSA-N; synonyms Etafenone hydrochloride; KEGG C12886
Cortisol succinate (cpd09328): formula C25H33O8, charge -1, mass 461.0; SMILES C[C@]12CCC(=O)C=C1CC[C@@H]1[C@@H]2[C@@H](O)C[C@@]2(C)[C@H]1CC[C@]2(O)C(=O)COC(=O)CCC(=O)[O-]; InChIKey VWQWXZAWFPZJDA-CGVGKPPMSA-M; synonyms 11beta,17,21-Trihydroxypregn-4-ene-3,20-dione 21-(hydrogensuccinate); Hydrocortisone succinate; KEGG C12888
Decanohydroxamic acid (cpd09329): formula C10H21NO2, charge 0, mass 187.0; SMILES CCCCCCCCCC(=O)NO; InChIKey QZXOLBPUAUOQFB-UHFFFAOYSA-N; synonyms n-Decanohydroxamic acid; KEGG C12889
Spiramycin II (cpd09330): formula C45H78N2O15, charge 2, mass 886.0; SMILES CO[C@@H]1[C@@H](O[C@@H]2O[C@H](C)[C@@H](O[C@H]3C[C@@](C)(O)[C@@H](O)[C@H](C)O3)[C@H]([NH+](C)C)[C@H]2O)[C@@H](CC=O)C[C@@H](C)[C@@H](O[C@H]2CC[C@H]([NH+](C)C)[C@@H](C)O2)/C=C/C=C/C[C@@H](C)OC(=O)C[C@H]1OC(C)=O; InChIKey ZPCCSZFPOXBNDL-ZSTSFXQOSA-P; synonyms Acetylspiramycin; KEGG C12891
Magnesium carbonate (cpd09331): formula CHMgO3, charge 1, mass 61.0; SMILES O=C([O-])O.[Mg+2]; InChIKey ZLNQQNXFFQJAID-UHFFFAOYSA-M; synonyms Magnesium carbonate anhydrous; KEGG C12893
Carpipramine maleate (cpd09332): formula C32H41N4O5, charge -1, mass 560.0; SMILES NC(=O)C1(N2CCCCC2)CC[NH+](CCCN2c3ccccc3CCc3ccccc32)CC1.O=C([O-])/C=C\C(=O)[O-]; InChIKey LQMNVYGQJJRMRR-BTJKTKAUSA-M; KEGG C12896
Bupivacaine hydrochloride (cpd09333): formula C18H28N2O, charge 0, mass 288.0
Variotin (cpd09334): formula C17H25NO3, charge 0, mass 291.0; SMILES CCCC[C@@H](O)/C=C(C)/C=C/C=C/C(=O)N1CCCC1=O; InChIKey ZYPGADGCNXOUJP-CXVPHVKISA-N; synonyms Pecilocin; KEGG C12905
Nemonapride (cpd09335): formula C21H27ClN3O2, charge 1, mass 387.0; SMILES CNc1cc(OC)c(C(=O)N[C@@H]2CC[NH+](Cc3ccccc3)[C@@H]2C)cc1Cl; InChIKey KRVOJOCLBAAKSJ-RDTXWAMCSA-O; KEGG C12915
Tacalcitol (cpd09336): formula C27H44O3, charge 0, mass 416.0; SMILES C=C1/C(=C\C=C2/CCC[C@]3(C)[C@@H]([C@H](C)CC[C@@H](O)C(C)C)CC[C@@H]23)C[C@@H](O)C[C@@H]1O; InChIKey BJYLYJCXYAMOFT-RSFVBTMBSA-N; synonyms 1-alpha,24(R)-Dihydroxyvitamin D3; KEGG C12919
Rolitetracycline nitrate (cpd09337): formula C54H72N8O25, charge -2, mass 1180.0; SMILES C[NH+](C)[C@@H]1C([O-])=C(C(=O)NCN2CCCC2)C(=O)[C@@]2(O)C(O)=C3C(=O)c4c(O)cccc4[C@@](C)(O)[C@H]3C[C@@H]12.C[NH+](C)[C@@H]1C([O-])=C(C(=O)NCN2CCCC2)C(=O)[C@@]2(O)C(O)=C3C(=O)c4c(O)cccc4[C@@](C)(O)[C@H]3C[C@@H]12.O.O.O.O=[N+]([O-])[O-].O=[N+]([O-])[O-]; InChIKey KHBWSSWPHWQOQU-DPLGGHQZSA-N; KEGG C12933
Clocapramine dihydrochloride (cpd09338): formula C28H38Cl3N4O, charge -1, mass 480.0; SMILES NC(=O)C1(N2CCCCC2)CC[NH+](CCCN2c3ccccc3CCc3cc(Cl)ccc32)CC1.[Cl-].[Cl-]; InChIKey YMMOELGRZRDNCQ-UHFFFAOYSA-M; KEGG C12937
Butoctamide semisuccinate (cpd09339): formula C16H28NO5, charge -1, mass 314.0; SMILES CCCCC(CC)CNC(=O)CC(C)OC(=O)CCC(=O)[O-]; InChIKey CQONVBIGUJWUFE-UHFFFAOYSA-M; synonyms Butoctamide hydrogen succinate; KEGG C12946
KAO 264 (cpd09340): formula C21H28ClNO3S2, charge 0, mass 405.0; SMILES C[NH+]1C2CCC(C)(C)C1CC(OC(=O)C(O)(c1cccs1)c1cccs1)C2.[Cl-]; InChIKey KOYYWMFYAIFCBI-UHFFFAOYSA-N; synonyms Mazaticol hydrochloride; KEGG C12948
Dilazep dihydrochloride (cpd09341): formula C31H45Cl2N2O10, charge -1, mass 604.0; SMILES COc1cc(C(=O)OCCCN2CCC[NH+](CCCOC(=O)c3cc(OC)c(OC)c(OC)c3)CC2)cc(OC)c1OC.[Cl-].[Cl-]; InChIKey VILIWRRWAWKXRW-UHFFFAOYSA-M; KEGG C12954
Ralgin (cpd09342): formula C12H16N2O2, charge 0, mass 220.0; SMILES CC(=O)N(CC(=O)N(C)C)c1ccccc1; InChIKey KEVKBVWYVMVEBG-UHFFFAOYSA-N; synonyms Phenylacetylglycine dimethylamide; KEGG C12958
Dimetacrine tartrate (cpd09343): formula C24H31N2O6, charge -1, mass 442.0; SMILES C[NH+](C)CCCN1c2ccccc2C(C)(C)c2ccccc21.O=C([O-])[C@H](O)[C@@H](O)C(=O)[O-]; InChIKey IIYKUJVECNNTEY-LREBCSMRSA-M; synonyms Dimetacrine bitartrate; KEGG C12959
Cyphenothrin (cpd09344): formula C24H25NO3, charge 0, mass 375.0; SMILES CC(C)=CC1C(C(=O)OC(C#N)c2cccc(Oc3ccccc3)c2)C1(C)C; InChIKey FJDPATXIBIBRIM-UHFFFAOYSA-N; KEGG C12962
Tocoretinate (cpd09345): formula C49H76O3, charge 0, mass 712.0; SMILES CC1=C(/C=C/C(C)=C/C=C/C(C)=C/C(=O)Oc2c(C)c(C)c3c(c2C)CC[C@@](C)(CCC[C@H](C)CCC[C@H](C)CCCC(C)C)O3)C(C)(C)CCC1; InChIKey RIQIJXOWVAHQES-UNAKLNRMSA-N; synonyms Tretinoin tocoferil; KEGG C12967
Epicholestanol (cpd09346): formula C27H48O, charge 0, mass 388.0; SMILES CC(C)CCC[C@@H](C)[C@H]1CC[C@H]2[C@@H]3CC[C@H]4C[C@H](O)CC[C@]4(C)[C@H]3CC[C@]12C; InChIKey QYIXCDOBOSTCEI-FBVYSKEZSA-N; synonyms Epidihydrocholesterin; KEGG C12978
Cefroxadine (cpd09347): formula C16H19N3O5S, charge 0, mass 364.0; SMILES COC1=C(C(=O)[O-])N2C(=O)[C@@H](NC(=O)[C@H]([NH3+])C3=CCC=CC3)[C@H]2SC1; InChIKey RDMOROXKXONCAL-UEKVPHQBSA-N; KEGG C12979
Tocopheryl nicotinate (cpd09348): formula C35H53NO3, charge 0, mass 535.0; SMILES Cc1c(C)c2c(c(C)c1OC(=O)c1cccnc1)CC[C@@](C)(CCC[C@H](C)CCC[C@H](C)CCCC(C)C)O2; InChIKey MSCCTZZBYHQMQJ-AZAGJHQNSA-N; synonyms dl-alpha-Tocopherol nicotinate; KEGG C12981
Laureth 9 (cpd09353): formula C14H30O2, charge 0, mass 230.0; synonyms Laureth 4; Lauromacrogol 400; KEGG C12995
Edaravone (cpd09354): formula C10H10N2O, charge 0, mass 174.0; SMILES Cc1cc(=O)n(-c2ccccc2)[nH]1; InChIKey KZQYIMCESJLPQH-UHFFFAOYSA-N; KEGG C13008
1-Naphthylacetic acid (cpd09355): formula C12H9O2, charge -1, mass 185.0; SMILES O=C([O-])Cc1cccc2ccccc12; InChIKey PRPINYUDVPFIRX-UHFFFAOYSA-M; synonyms (naphthalen-1-yl)acetate; 1-naphthaleneacetate; 1-naphthaleneacetic acid; 1-naphthylacetate; NAA; naphthalen-1-ylacetate; naphthalene-1-acetate; KEGG C13014; MetaCyc CPD-20570; ChEBI 156230; reaction: H2O + alpha-Naphthylacetamide => NH3 + 1-Naphthylacetic acid (rxn55749)
Carumonam sodium (cpd09356): formula C12H11N6Na2O10S2, charge -1, mass 464.0; SMILES NC(=O)OC[C@@H]1[C@H](/N=C([O-])/C(=N\OCC(=O)[O-])c2csc(N)n2)C(=O)N1S(=O)(=O)[O-].[Na+].[Na+]; InChIKey BGGXRVPCJUKHTQ-AHCAJXDVSA-K; KEGG C13016
Cefpimizole sodium (cpd09357): formula C28H23N6NaO10S2, charge -2, mass 23.0; SMILES O=C([O-])C1=C(C[n+]2ccc(CCS(=O)(=O)[O-])cc2)CS[C@@H]2[C@H](NC(=O)[C@H](N=C([O-])c3c[nH]c(C(=O)[O-])n3)c3ccccc3)C(=O)N12.[Na+]; InChIKey AFRHBNZCLNRBKP-USSRSQKSSA-K; KEGG C13024
Tonus-forte (cpd09358): formula C10H15NO2, charge 0, mass 181.0; synonyms Etilefrine hydrochloride
Estramustine phosphate sodium (cpd09359): formula C23H30Cl2NNa2O6P, charge 0, mass 518.0; SMILES C[C@]12CC[C@@H]3c4ccc(OC(=O)N(CCCl)CCCl)cc4CC[C@H]3[C@@H]1CC[C@@H]2OP(=O)([O-])[O-].[Na+].[Na+]; InChIKey IIUMCNJTGSMNRO-VVSKJQCTSA-L; KEGG C13031
Lynestrenol (cpd09360): formula C20H28O, charge 0, mass 284.0; SMILES C#C[C@]1(O)CC[C@H]2[C@@H]3CCC4=CCCC[C@@H]4[C@H]3CC[C@@]21C; InChIKey YNVGQYHLRCDXFQ-XGXHKTLJSA-N; KEGG C13037
FFA (cpd09361): formula C14H9F3NO2, charge -1, mass 280.0; SMILES O=C([O-])c1ccccc1Nc1cccc(C(F)(F)F)c1; InChIKey LPEPZBJOKDYZAD-UHFFFAOYSA-M; synonyms 2-(3-(trifluoromethyl)phenylamino)benzoate; 2-[3-(trifluoromethyl)anilino]benzoic acid; 2-{[3-(trifluoromethyl)phenyl]amino}benzoate; 2-{[3-(trifluoromethyl)phenyl]amino}benzoic acid; 3'-trifluoromethyldiphenylamine-2-carboxylic acid; Flufenamic acid; N-(3-trifluoromethylphenyl)anthranilic acid; N-(alpha,alpha,alpha-trifluoro-m-tolyl)anthranilic acid; KEGG C13038; MetaCyc CPD-25080
Ethyl 4-nitrophenyl ethylphosphonate (cpd09363): formula C10H14NO5P, charge 0, mass 259.0; SMILES CCOP(=O)(CC)Oc1ccc([N+](=O)[O-])cc1; InChIKey XXUJMEYKYHETBZ-UHFFFAOYSA-N; synonyms p-Nitrophenyl-O-ethyl ethylphosphonate; KEGG C13048
Oxytetracycline hydrochloride (cpd09366): formula C22H24ClN2O9, charge -1, mass 460.0; SMILES C[NH+](C)[C@@H]1C([O-])=C(C(N)=O)C(=O)[C@@]2(O)C(O)=C3C(=O)c4c(O)cccc4[C@@](C)(O)[C@H]3[C@H](O)[C@@H]12.[Cl-]; InChIKey UBDNTYUBJLXUNN-IFLJXUKPSA-M; synonyms OTC; KEGG C13055
Calcium L-aspartate (cpd09367): formula C4H6CaNO4, charge 1, mass 131.0; SMILES [Ca+2].[NH3+][C@@H](CC(=O)[O-])C(=O)[O-]; InChIKey OPSXJNAGCGVGOG-DKWTVANSSA-M; KEGG C13058
Acetylsulfamethoxazole (cpd09368): formula C12H12N3O4S, charge -1, mass 294.0; SMILES CC(=O)Nc1ccc(S(=O)(=O)[N-]c2cc(C)on2)cc1; InChIKey INUNFDQUBPTJEW-UHFFFAOYSA-M; KEGG C13061
Sodium picosulfate (cpd09369): formula C18H13NNa2O8S2, charge 0, mass 435.0; SMILES O=S(=O)([O-])Oc1ccc(C(c2ccc(OS(=O)(=O)[O-])cc2)c2ccccn2)cc1.[Na+].[Na+]; InChIKey GOZDTZWAMGHLDY-UHFFFAOYSA-L; KEGG C13072
Estradiol dipropionate (cpd09370): formula C24H32O4, charge 0, mass 384.0; SMILES CCC(=O)Oc1ccc2c(c1)CC[C@@H]1[C@@H]2CC[C@]2(C)[C@@H](OC(=O)CC)CC[C@@H]12; InChIKey JQIYNMYZKRGDFK-RUFWAXPRSA-N; KEGG C13077
Sodium glucuronate (cpd09371): formula C6H9NaO7, charge 0, mass 23.0; SMILES O=C[C@H](O)[C@@H](O)[C@H](O)[C@H](O)C(=O)[O-].[Na+]; InChIKey WNFHGZLVUQBPMA-JSCKKFHOSA-M; KEGG C13085